MNXR140721: reaction in the MetaNetX namespace

Reaction: indole-3-carbinonium ion + isothiocyanate = indolylmethylisothiocyanate
Not balanced or not checked.

The same reaction in each source database:
- MetaCyc RXN-18230: indolylmethylisothiocyanate => indole-3-carbinonium ion + isothiocyanate
